# BRD2
Organism: Homo sapiens

Complexes listed under this subunit:
BRD2 x3 [PDB; PDB:6u61, PDB:2dvs, PDB:6ulq, PDB:8ugv, PDB:4alh, PDB:2ydw, PDB:7wni, PDB:5o3g]